Automatic matches of the figure's words to Homo sapiens gene names (unchecked): TPO, EPO, MPL, MPI, STAT3, STAT1, JAK2, JAK1
Automatic matches of the figure's words to Mus musculus gene names (unchecked): Tpo, Epo, Mpl, Mpi, Stat3, ras, Stat1, Hif1a, Jak2, Jak1

Caption: Molecular pathways activated by inflammatory cytokines and growth factors and affected by MPN-associated mutations. Most cytokine and growth factor receptors can activate the HIF-1α, NF-κB, and/or one or more of the different JAK/STAT pathways, either directly or indirectly. Among the JAK kinases, myeloid cells express essentially JAK2 and to a lesser degree JAK1 and TYK2 (not represented). JAK2 activates STAT5 and STAT3. JAK1 activates mainly STAT1 and to a lesser degree STAT3. The different STAT transcription factors form homodimers as well as heterodimers, which allows for a differential regulation of the expression of inflammatory cytokines. In MPN clonal cells, the JAK2-coupled receptors of EPO, TPO, and G-CSF may form complexes with and activate wild type JAK2 only, V617F-mutated JAK2 only, or wild type and V617F-mutated JAK2, which likely result in different levels of activation of the JAK2/STAT pathways concerned. Moreover, EPO, TPO, and G-CSF activate other molecular pathways besides the JAK/STAT pathways, such as the antiapoptosis, prosurvival PI3K/AKT pathway and the proproliferation RAS/MAPK pathway. Of note, activation of HIF-1α leads to an increased production of inflammatory cytokines in all cell types, but HIF-1α induces EPO expression only in the rare EPO-producing cell types (renal cells, neuronal cells, and certain tumors). LNK loss-of-function mutants result in enhanced activation of JAK2/STAT5. The CBL mutants detected in MPNs also enhance JAK/STAT signaling. Blue arrows represent JAK/STAT pathways, and red arrows represent HIF pathways.
Paper: Pathogenesis of Myeloproliferative Neoplasms: Role and Mechanisms of Chronic Inflammation. Sylvie Hermouet, et al. Mediators Inflamm. 2015;2015:145293. PMC4619950, F4
Pathway figure: Molecular pathways activated by inflammatory cytokines and growth factors and affected by MPN-associated mutations
